Compound: Capillartemisin A
KEGG compound C17789

[Properties]
* Formula: C19H24O4
* Exact mass: 316.1675
* Mol weight: 316.3915

[Cross-references]
* CAS: 85819-52-9
* PubChem: 96024108
* ChEBI: 81341
* NIKKAJI: J1.205.167K
